Curated chemical-gene interactions, Comparative Toxicogenomics Database
Organism: Mus musculus

The compound affects the expression of protein:
- Apoa1, Apoa2 (PMID 10720173)

Compound: Safflower Oil (MeSH D012450)
